Automatic matches of the figure's words to Homo sapiens gene names (unchecked): IL4R, GATA3, IL13, STAT6, STAT3

Caption: The cGAS-STING cytosolic DNA sensing pathway is essential for production of type I IFNs such as IFN-β. An RT-induced DNA exonuclease Trex1 degrades cytosolic DNA to dampen the production of type I IFNs in response to RT. However, STING agonists can bypass this exonuclease and thus may directly activate macrophages to augment the response to RT. Ligation of IL-10 receptor activates STAT3, which is critical for the expression of its own cytokine IL-10. Blockade of the IL-10 pathway may disrupt this feedback and combined with RT to boost anti-tumor immunity. Upon IL-4 stimulation, the transcriptional regulator GATA3 induces a program that polarizes macrophages into an M2 phenotype. Agents that target the IL-4 pathway may improve the efficacy of RT by preventing formation of the M2 phenotype in macrophages in response to RT-induced IL-4 production.
Paper: The Role of Macrophage Phenotype in Regulating the Response to Radiation Therapy. Xiaoshan Shi, et al. Transl Res. 2018 Jan;191:64-80. PMC6018060, F2
Pathway figure: Macrophage Phenotype in Regulating the Response to Radiation Therapy
